One subsystem of Published model iPP668, a genome-scale metabolic model of an organism that the file does not name: 1 reaction.
The model file names no subsystems; reactions are grouped by the subsystem or pathway that their identifiers have in BiGG, VMH, KEGG or MetaCyc, so a group may be only a fragment of its pathway.

reaction | equation | compartment | EC | gene rule | PMID
NAPRTase (rev) | h + nac + prpp => nicrnt + ppi | cytoplasm | 2.4.2.11 | - | -

Subsystem: Nicotinate and nicotinamide metabolism